angelica lactone
Mus musculus, Comparative Toxicogenomics Database, MeSH C019257

Angelica lactone results in increased expression of protein:
- Gsta1, Gsta2, Gsta3, Gsta4, Gstm1, Gstm5, Gstp1, Gstp2, Nqo1 (PMID 11309284)

Angelica lactone affects the activity of protein:
- Nfe2l2 (PMID 11309284)
